Organism: Acinetobacter baylyi (strain ATCC 33305 / BD413 / ADP1)

Sub-pathway: L-histidine from 5-phospho-alpha-D-ribose 1-diphosphate
Step 1 of 9: ATP phosphoribosyltransferase, gene hisG (ACIAD0661), UniProt Q6FEC9, EC 2.4.2.17
  1-(5-phospho-beta-D-ribosyl)-ATP + diphosphate = 5-phospho-alpha-D-ribose 1-diphosphate + ATP [RHEA:18473]
  Location: Cytoplasm
  Evidence for the pathway: by sequence model
Step 1 of 9: ATP phosphoribosyltransferase regulatory subunit, gene hisZ (ACIAD1257), UniProt Q6FCS8
  Location: Cytoplasm
  Function: Required for the first step of histidine biosynthesis. May allow the feedback regulation of ATP phosphoribosyltransferase activity by histidine.
  Evidence for the pathway: by sequence model
Step 4 of 9: 1-(5-phosphoribosyl)-5-[(5-phosphoribosylamino)methylideneamino] imidazole-4-carboxamide isomerase, gene hisA (ACIAD3398), UniProt Q6F7A5, EC 5.3.1.16
  1-(5-phospho-beta-D-ribosyl)-5-[(5-phospho-beta-D-ribosylamino)methylideneamino]imidazole-4-carboxamide = 5-[(5-phospho-1-deoxy-D-ribulos-1-ylimino)methylamino]-1-(5-phospho-beta-D-ribosyl)imidazole-4-carboxamide [RHEA:15469]
  Location: Cytoplasm
  Evidence for the pathway: by sequence model
Step 5 of 9: Imidazole glycerol phosphate synthase subunit HisF, gene hisF (ACIAD3404), UniProt Q6F799, EC 4.3.2.10
  5-[(5-phospho-1-deoxy-D-ribulos-1-ylimino)methylamino]-1-(5-phospho-beta-D-ribosyl)imidazole-4-carboxamide + L-glutamine = D-erythro-1-(imidazol-4-yl)glycerol 3-phosphate + 5-amino-1-(5-phospho-beta-D-ribosyl)imidazole-4-carboxamide + L-glutamate + H(+) [RHEA:24793]
  Location: Cytoplasm
  Evidence for the pathway: by sequence model
Step 5 of 9: Imidazole glycerol phosphate synthase subunit HisH, gene hisH (ACIAD3396), UniProt Q6F7A7, EC 4.3.2.10, 3.5.1.2
  5-[(5-phospho-1-deoxy-D-ribulos-1-ylimino)methylamino]-1-(5-phospho-beta-D-ribosyl)imidazole-4-carboxamide + L-glutamine = D-erythro-1-(imidazol-4-yl)glycerol 3-phosphate + 5-amino-1-(5-phospho-beta-D-ribosyl)imidazole-4-carboxamide + L-glutamate + H(+) [RHEA:24793]
  L-glutamine + H2O = L-glutamate + NH4(+) [RHEA:15889]
  Location: Cytoplasm
  Function: IGPS catalyzes the conversion of PRFAR and glutamine to IGP, AICAR and glutamate. The HisH subunit catalyzes the hydrolysis of glutamine to glutamate and ammonia as part of the synthesis of IGP and AICAR. The resulting ammonia molecule is channeled to the active site of HisF.
  Evidence for the pathway: by sequence model
Step 6 of 9: Imidazoleglycerol-phosphate dehydratase, gene hisB (ACIAD3395), UniProt Q6F7A8, EC 4.2.1.19
  D-erythro-1-(imidazol-4-yl)glycerol 3-phosphate = 3-(imidazol-4-yl)-2-oxopropyl phosphate + H2O [RHEA:11040]
  Location: Cytoplasm
  Evidence for the pathway: by sequence model
Step 7 of 9: Histidinol-phosphate aminotransferase, gene hisC (ACIAD0664), UniProt Q6FEC7, EC 2.6.1.9
  L-histidinol phosphate + 2-oxoglutarate = 3-(imidazol-4-yl)-2-oxopropyl phosphate + L-glutamate [RHEA:23744]
  Cofactors: pyridoxal 5'-phosphate
  Evidence for the pathway: by sequence model
Step 9 of 9: Histidinol dehydrogenase, gene hisD (ACIAD0663), UniProt Q6FEC8, EC 1.1.1.23
  L-histidinol + 2 NAD(+) + H2O = L-histidine + 2 NADH + 3 H(+) [RHEA:20641]
  Cofactors: Zn(2+)
  Evidence for the pathway: by sequence model

Pathway: L-histidine biosynthesis (amino-acid biosynthesis) in Acinetobacter baylyi (strain ATCC 33305 / BD413 / ADP1).
